Type: complex
Organism: Homo sapiens

Targets:
1. [this complex] up-regulates MRNA_scanning (phenotype) (indirect). PMID 29401259
2. [this complex] up-regulates the activity of 60S cytosolic large ribosomal subunit (complex) by binding. PMID 35489072

Regulator: 48S_initiation_complex
Identifier: SIGNOR-C454
Members: messenger RNA, EIF4B, eIF4F_complex, 43S_pre_initiation_complex